Text mining of the figure suggests these Homo sapiens genes: PDK1, MPC1, GLS, LDHA, LDHB, HLA-C
Text mining of the figure suggests these Mus musculus genes: Hk, Pdk1, Mpc1, Gls, Ldha, Ldhb, mct1

Caption: Glucose and glutamine catabolism provide tumor cells with biosynthetic precursors. Glucose transport and glycolytic flux are accelerated in cancer cells, when compared to normal cells, due to increased expression of appropriate transporters and enzyme isoforms. Glucose-6-phosphate dehydrogenase (G6PDH) shunts G6P from the glycolysis into the oxidative branch of pentose phosphate pathway (PPP). Intermediates from glycolysis and TCA cycle replenish biosynthetic pathways to produce macromolecules (nucleic acids, lipids, and proteins) necessary for cell proliferation. Only those transporters and enzymes relevant to the text are shown: GLUT1, glucose-6-phosphate isomerase, lactate dehydrogenase A (LDHA)/-B, MCT1/4. HIF- targets are in red and CRISPR-Cas9 targets studied in our lab are identified with red arrows.
Paper: Metabolic Plasiticy in Cancers—Distinct Role of Glycolytic Enzymes GPI, LDHs or Membrane Transporters MCTs. Maša Ždralević, et al. Front Oncol. 2017;7:313. PMC5742324, F1
Pathway figure: Glucose and glutamine catabolism provide tumor cells with biosynthetic precursors
